Relations of Homo sapiens GNPNAT1 in HumanCyc, through Pathway Commons
The pairs below are inferred automatically from reactions and complexes. Any citations are for those, not for the pair itself.

GNPNAT1 catalyses a step that follows the step catalysed by ABHD14B [PMID 31478652]; ACAA1 [PMID 6766863, 11330072]; ACAA2 [PMID 18371312]; ACAT1 [PMID 5725512, 17371050]; ACAT2 [PMID 15733928]; ACLY [PMID 1371749, 2295639, 18675810, 22102020, 22718913, 23932781 and 4 more]; ACSS1; ACSS2 [PMID 10843999, 12623130, 18675810]; ACSS3; ADPGK; ALDH1B1; ALDH3A1; ALDH3B1; ALDH3B2; ALDH6A1 [PMID 1527093]; AMDHD2 [PMID 18675810, 21073341, 22692205]; HADHB; HMGCL [PMID 8027038]; HMGCLL1 [PMID 18675810, 22847177, 22865860]; MLYCD [PMID 10455107]; SCP2 [PMID 10706581].
GNPNAT1 catalyses a step that precedes the step catalysed by AACS [PMID 7061490, 10843999, 12623130, 18675810, 20102333, 23396451]; ABHD14B [PMID 31478652]; ACAA1 [PMID 6766863, 11330072]; ACAA2 [PMID 18371312]; ACAT1 [PMID 5725512, 17371050]; ACAT2 [PMID 15733928]; ACLY [PMID 1371749, 2295639, 18675810, 22102020, 22718913, 23932781 and 4 more]; ACSBG1 [PMID 10954726, 12975357, 16371355, 18675810]; ACSBG2 [PMID 10954726, 12975357, 16371355, 16868315, 17762044, 18675810]; ACSF3 [PMID 21846720]; ACSL1 [PMID 1531127, 10548543, 15292367, 17379924, 17681178, 18675810]; ACSL3 [PMID 1531127, 10548543, 11889465, 12525535, 15292367, 17379924 and 4 more]; ACSL6 [PMID 10548543, 15655248, 17379924, 17681178, 18675810]; ACSM1 [PMID 10434065, 11470804]; ACSM3; ACSM4; ACSM5; ACSM6; ACSS1; ACSS2 [PMID 10843999, 12623130, 18675810]; ACSS3; ALDH1B1; ALDH3A1 [PMID 6884990, 12810727]; ALDH3B1 [PMID 6884990, 12810727]; ALDH3B2 [PMID 6884990, 12810727].
GNPNAT1 catalyses a step that precedes the step catalysed by ALDH6A1 [PMID 1527093, 10947204]; AMDHD2; BCKDHA [PMID 2365818, 3718468, 9621512]; BCKDHB [PMID 2365818, 3718468, 9621512]; CPT1A [PMID 44, 3955080, 7551818, 7977144, 8214594, 8491807 and 29 more]; CPT1B [PMID 44, 3955080, 7551818, 7977144, 8214594, 8491807 and 29 more]; CPT1C [PMID 44, 3955080, 7551818, 7977144, 8214594, 8491807 and 28 more]; CPT2 [PMID 44, 1528846, 3955080, 7551818, 7977144, 8214594 and 29 more]; DBT [PMID 2365818, 3718468, 9621512]; DHTKD1 [PMID 23141293]; DLD [PMID 2365818, 3718468, 9621512]; HADHB [PMID 7639525]; SCP2 [PMID 10706581]; SLC27A2 [PMID 10198260, 10479480, 10749848, 11591435, 11980911, 16357361 and 6 more]; SLC27A4 [PMID 9, 2009, 10518211, 12856180, 15653672, 16357361 and 4 more]; SLC27A5 [PMID 10479480, 10749848, 11980911, 16357361, 16868315, 17495600 and 2 more].